pyocyanin biosynthesis (PWY-6666)

Organism: Pseudomonas aeruginosa PAO1
Source: PAMDB

Proteins
probable phenazine-specific methyltransferase probable O-methyltransferase (phzM, PA4209); flavin-containing monooxygenase probable FAD-dependent monooxygenase (phzS, PA4217)

Metabolites
Water; NADH; Hydrogen ion; NAD+; Oxygen; Carbon dioxide; Pyocyanin; phenazine-1-carboxylate; 5-methyl-phenazine-1-carboxylate; S-Adenosylmethionine; S-Adenosylhomocysteine